Purine metabolism in Acinetobacter phage SH-Ab 15497

Class: Purine metabolism

Member: dATP/dGTP diphosphohydrolase, gene SHab15497_00040, UniProt A0A2H5BHG5, EC 3.6.1.9
  dGTP + H2O = dGMP + diphosphate + H(+) [RHEA:28362] PMID:33926954
  dATP + H2O = dAMP + diphosphate + H(+) [RHEA:28334] PMID:33926954
  Cofactors: Co(2+)
  Function: Catalyzes the hydrolysis of dGTP into dGMP, which is needed among other for the first step of biosynthesis of dZTP (2-amino-2'-deoxyadenosine-5'-triphosphate).
  Evidence for the pathway: experimental (PMID:33926954)
Member: N6-succino-2-amino-2'-deoxyadenylate synthase, gene purZ, UniProt A0A2H5BHJ6, EC 6.3.4.25
  dGMP + L-aspartate + ATP => (2S)-2-amino-2'-deoxyadenylo-succinate + ADP + phosphate + 2 H(+) [RHEA:67628] PMID:33926954
  Cofactors: Mg(2+)
  Function: Involved in the synthesis of the atypical nucleotide dZTP (2-amino-2'-deoxyadenosine-5'-triphosphate) (PubMed:33926954). Catalyzes the condensation of aspartate with deoxyguanylate into dSMP (N6-succino-2-amino-2'-deoxyadenylate), which undergoes defumarylation and phosphorylation respectively by host PurB and guanylate/nucleoside diphosphate kinases to give dZTP (PubMed:33926954). dZTP is integrated into the viral genome instead of adenine by the viral DNA polymerase. This Z-base probably completely replaces adenosine and forms a triple bond to the opposite T-base (PubMed:33926954). The resulting non-standard viral DNA is called Z-genome (PubMed:33926954). The chemically modified DNA is probably harder for the host bacteria to digest with nucleases or restriction enzymes (Probable).
  Evidence for the pathway: experimental (PMID:33926954)
